# Rex - Clostridia-3

Organism: Clostridia-3
Source: RegPrecise 3
Regulator type: Transcription factor
Regulation mode: repressor
Genomes: Dorea formicigenerans ATCC 27755 (10 genes); Dorea longicatena DSM 13814 (5 genes); Clostridium scindens ATCC 35704 (2 genes); Ruminococcus gnavus ATCC 29149 (8 genes); Clostridium bolteae ATCC BAA-613 (17 genes); Ruminococcus lactaris ATCC 29176 (9 genes); Bryantella formatexigens DSM 14469 (2 genes); Bacteroides pectinophilus ATCC 43243 (9 genes); Clostridium nexile DSM 1787 (6 genes); Eubacterium rectale ATCC 33656 (12 genes); Eubacterium eligens ATCC 27750 (12 genes); Roseburia intestinalis L1-82 (12 genes); Blautia hansenii DSM 20583 (3 genes); Clostridiales bacterium 1_7_47_FAA (17 genes)
Most common sites: TTGATGAATCTTTAACAA, ATGTTAAAAAAATAACAA, TTGTTAAAATAAAGACAT, TTGTTATAATAATAACAT, TAGTTAATAAAATAACAA, TTGTTATAATATTAACAA

Regulated gene orthologs, most conserved first:
- adhE (Alcohol dehydrogenase (EC 1.1.1.1), Fe-dependent; Acetaldehyde dehydrogenase (EC 1.2.1.10)): 10 of 14 genomes (DORFOR_01318, DORLON_02221, CLOSCI_02188, RUMGNA_02651, CLOBOL_06541, RUMLAC_02580, BACPEC_02251, CLONEX_04092, EUBELI_02054, Cbac1_010100020622)
- stpK (Mn2+-dependent serine/threonine protein kinase): 10 of 14 genomes (DORFOR_01317, DORLON_02222, CLOSCI_02187, RUMGNA_02650, CLOBOL_00811, RUMLAC_02581, BACPEC_02252, CLONEX_04091, EUBELI_02055, Cbac1_010100013906)
- pckA (Phosphoenolpyruvate carboxykinase [ATP] (EC 4.1.1.49)): 8 of 14 genomes (DORFOR_01796, BRYFOR_04079, BACPEC_01917, EUBREC_2002, EUBELI_01169, ROSINTL182_03866, BLAHAN_02079, Cbac1_010100026864)
- ladH (Lactaldehyde reductase (EC 1.1.1.77)): 8 of 14 genomes (DORFOR_00826, DORLON_02552, RUMGNA_02449, CLOBOL_03318, RUMLAC_00614, BACPEC_00707, EUBELI_20348, Cbac1_010100016333)
- gap (NAD-dependent glyceraldehyde-3-phosphate dehydrogenase (EC 1.2.1.12)): 8 of 14 genomes (DORFOR_01431, RUMGNA_01756, CLOBOL_05214, RUMLAC_01918, EUBREC_1522, EUBELI_01190, ROSINTL182_01942, Cbac1_010100019254)
- bdh (Butanol dehydrogenase; Butyraldehyde dehydrogenase): 8 of 14 genomes (DORFOR_01493, DORLON_00585, BACPEC_03060, CLONEX_01601, EUBELI_02006, ROSINTL182_03172, BLAHAN_03194, Cbac1_010100015703)
- rex (Redox-sensitive transcriptional regulator (AT-rich DNA-binding protein)): 8 of 14 genomes (CLOBOL_04148, BRYFOR_02286, BACPEC_01011, EUBREC_1967, EUBELI_01381, ROSINTL182_04859, BLAHAN_02340, Cbac1_010100026274)
- fba (Fructose-bisphosphate aldolase class II (EC 4.1.2.13)): 5 of 14 genomes (DORFOR_01112, CLOBOL_02749, EUBREC_0700, ROSINTL182_02682, Cbac1_010100011950)
- aroE (Shikimate/quinate 5-dehydrogenase I beta (EC 1.1.1.282)): 5 of 14 genomes (DORLON_00700, RUMLAC_00224, CLONEX_00392, EUBREC_2843, ROSINTL182_01690)
- phf1 ([Fe] hydrogenase (EC 1.12.7.2)): 5 of 14 genomes (CLOBOL_05631, BACPEC_01128, EUBREC_2390, EUBELI_01405, Cbac1_010100009193)
- kefA (potassium efflux system KefA): 4 of 14 genomes (RUMLAC_00223, CLONEX_00391, EUBREC_2842, ROSINTL182_01691)
- aroD (3-dehydroquinate dehydratase I (EC 4.2.1.10)): 4 of 14 genomes (RUMLAC_00222, CLONEX_00390, EUBREC_2841, ROSINTL182_01692)
- por (Pyruvate-flavodoxin oxidoreductase (EC 1.2.7.-)): 3 of 14 genomes (DORFOR_02415, RUMLAC_01487, BACPEC_01494)
- pfkA (6-phosphofructokinase (EC 2.7.1.11)): 3 of 14 genomes (RUMLAC_02728, EUBREC_1058, EUBELI_01680)
- pflB (Pyruvate formate-lyase (EC 2.3.1.54)): 2 of 14 genomes (DORFOR_01508, BACPEC_03240)
- ppsA (Pyruvate,phosphate dikinase (EC 2.7.9.1)): 2 of 14 genomes (DORFOR_02389, EUBELI_01258)
- asrA (anaerobic sulfite reductase, A subunit): 2 of 14 genomes (CLOBOL_00463, Cbac1_010100025357)
- asrB (anaerobic sulfite reductase subunit B): 2 of 14 genomes (CLOBOL_00462, Cbac1_010100025362)
- asrC (anaerobic sulfite reductase subunit C): 2 of 14 genomes (CLOBOL_00461, Cbac1_010100025367)
- COG1959 (Predicted transcriptional regulator, Rrf2 family): 2 of 14 genomes (CLOBOL_02457, Cbac1_010100004767)
- pgpB (putative phosphatidylglycerophosphatase B): 2 of 14 genomes (CLOBOL_05166, Cbac1_010100019049)
- COG491 (Zn-dependent hydrolase): 2 of 14 genomes (CLOBOL_05167, Cbac1_010100019054)
- pncB (Nicotinate phosphoribosyltransferase (EC 2.4.2.11)): 2 of 14 genomes (CLOBOL_06020, Cbac1_010100002579)
- pgk (Phosphoglycerate kinase (EC 2.7.2.3)): 2 of 14 genomes (CLOBOL_05215, EUBELI_01189)
- tpi (Triosephosphate isomerase (EC 5.3.1.1)): 2 of 14 genomes (CLOBOL_05216, EUBELI_01188)
- crt (3-hydroxybutyryl-CoA dehydratase (EC 4.2.1.55)): 2 of 14 genomes (EUBREC_1017, ROSINTL182_00883)
- cat2 (4-hydroxybutyrate:acetyl-CoA CoA transferase (EC 2.3.1.-)): 2 of 14 genomes (EUBREC_3075, ROSINTL182_02872)
- nadA (Quinolinate synthetase (EC 4.1.99.-)): 1 of 14 genomes (RUMGNA_03804)
- nadB (L-aspartate oxidase (EC 1.4.3.16)): 1 of 14 genomes (RUMGNA_03805)
- nadC (Quinolinate phosphoribosyltransferase [decarboxylating] (EC 2.4.2.19)): 1 of 14 genomes (RUMGNA_03806)
- niaR (NAD biosynthesis transcription regulator, HTH_11 family): 1 of 14 genomes (RUMGNA_03807)
- pgm (Phosphoglycerate mutase (EC 5.4.2.1)): 1 of 14 genomes (CLOBOL_05217)
- nadO (NADH oxidase): 1 of 14 genomes (Cbac1_010100004252)

Biological process: Energy metabolism
Effector: NADH
Regulator family: Rex
